2-Hexaprenyl-3-methyl-6-methoxy-1,4-benzoquinone (cpd03441) in ModelSEED biochemistry

formula C38H56O3, charge 0, mass 560.0; SMILES COC1=CC(=O)C(C)=C(C/C=C(\C)CC/C=C(\C)CC/C=C(\C)CC/C=C(\C)CC/C=C(\C)CCC=C(C)C)C1=O; InChIKey RLVSEUWSBSQQOE-NSUIJKAQSA-N

Synonyms: 3-[(2E,6E,10E,14E,18E)-3,7,11,15,19,23-hexamethyltetracosa-2,6,10,14,18,22-hexaen-1-yl]-5-methoxy-2-methyl-1,4-benzoquinone

KEGG C05804; MetaCyc CPD-11656; BiGG 2hpmmbq

Formed in:
- S-Adenosyl-L-methionine + 2-Hexaprenyl-6-methoxy-1,4-benzoquinone <=> S-Adenosyl-homocysteine + H+ + 2-Hexaprenyl-3-methyl-6-methoxy-1,4-benzoquinone (rxn03391, EC 2.1.1.201)
- H2O + NADP + 2-Hexaprenyl-3-methyl-5-hydroxy-6-methoxy-1,4-benzoquinone => NADPH + O2 + ADP + 2-Hexaprenyl-3-methyl-6-methoxy-1,4-benzoquinone (rxn31690, EC 1.14.13.-)
Consumed in:
- NADPH + O2 + 2-Hexaprenyl-3-methyl-6-methoxy-1,4-benzoquinone => H2O + NADP + 2-Hexaprenyl-3-methyl-5-hydroxy-6-methoxy-1,4-benzoquinone (rxn03392, EC 1.14.13.-)
- 0.5 O2 + 2-Hexaprenyl-3-methyl-6-methoxy-1,4-benzoquinone => H+ + 2-Hexaprenyl-3-methyl-5-hydroxy-6-methoxy-1,4-benzoquinone (rxn13187)
- NADPH + H+ + 2-Hexaprenyl-3-methyl-6-methoxy-1,4-benzoquinone => NADP + 2-hexaprenyl-3-methyl-6-methoxy-1,4-benzoquinol (rxn36779, EC 1.6.5.2)
- NADH + H+ + 2-Hexaprenyl-3-methyl-6-methoxy-1,4-benzoquinone => NAD + 2-hexaprenyl-3-methyl-6-methoxy-1,4-benzoquinol (rxn36780, EC 1.6.5.2)